MNXR170185: reaction in the MetaNetX namespace

Reaction: (14S,15R)-epoxy-(5Z,8Z,11Z)-eicosatrienoate (MNXM33393) + H2O (WATER) = (14S,15S)-dihydroxy-(5Z,8Z,11Z)-eicosatrienoate (MNXM745385)
Mass and charge balanced.
Compounds:
- (14S,15R)-epoxy-(5Z,8Z,11Z)-eicosatrienoate (MNXM33393; chebi:131964), C20H31O3, charge -1, SMILES CCCCC[C@H]1O[C@H]1C/C=C\C/C=C\C/C=C\CCCC(=O)[O-]
- H2O (WATER; mnx:WATER), H2O, charge 0, SMILES [H]O[H]
- (14S,15S)-dihydroxy-(5Z,8Z,11Z)-eicosatrienoate (MNXM745385; chebi:138006), C20H33O4, charge -1, SMILES CCCCC[C@H](O)[C@@H](O)C/C=C\C/C=C\C/C=C\CCCC(=O)[O-]

The same reaction in each source database:
- Rhea 53996: (14S,15R)-epoxy-(5Z,8Z,11Z)-eicosatrienoate + H2O = (14S,15S)-dihydroxy-(5Z,8Z,11Z)-eicosatrienoate
